Organism: Pseudomonas aeruginosa PAO1
Source: PAMDB

Proteins:
probable acetyl-coa synthetase (PA3568); glutaryl-CoA dehydrogenase (gcdH, PA0447); probable enoyl-CoA hydratase/isomerase (PA0744); probable enoyl-CoA hydratase/isomerase (PA1021); probable enoyl-CoA hydratase/isomerase (PA2767); probable enoyl-CoA hydratase/isomerase (PA4330); probable enoyl-CoA hydratase/isomerase (PA4980); probable enoyl-CoA hydratase/isomerase (PA0745); probable enoyl-CoA hydratase/isomerase (PA1240); probable enoyl-CoA hydratase/isomerase (PA1629); probable enoyl-CoA hydratase/isomerase (PA1748); probable enoyl-CoA hydratase/isomerase (PA1821); probable enoyl-CoA hydratase/isomerase (PA2841); probable enoyl CoA-hydratase/isomerase (PA3426); probable enoyl-CoA hydratase/isomerase (PA3591); probable 3-hydroxyacyl-CoA dehydrogenase (PA1737); probable 3-hydroxyacyl-CoA dehydrogenase (PA5188); Fatty acid oxidation complex subunit alpha (fadB, PA3014); probable acyl-CoA thiolase (PA4785); probable acyl-CoA thiolase (PA3589); Acetyl-CoA acetyltransferase (atoB, PA2001); probable acyl-CoA thiolase (PA1736); hypothetical protein (PA1016)

Metabolites:
acetoacetyl-CoA; (S)-3-hydroxybutanoyl-CoA; CO2; (E)-glutaconyl-CoA; cyclohexane-1-carboxylate; glutaryl-CoA; 3-oxopimeloyl-CoA; 2-hydroxy-6-oxocyclohexane-1-carbonyl-CoA; 3-hydroxypimeloyl-CoA; NAD+; 6-oxocyclohex-1-ene-1-carbonyl-CoA; NADH; 6-hydroxycyclohex-1-ene-1-carbonyl-CoA; H2O; cyclohex-1,5-diene-1-carbonyl-CoA; H+; cyclohexane-1-carbonyl-CoA; cyclohex-1-ene-1-carbonyl-CoA; crotonate; crotonyl-CoA; ATP; acetate; coenzyme+A; phosphate; acetyl-CoA; ADP

Reactions of these enzymes among the pathway's metabolites:
1. (E)-glutaconyl-CoA + H+ <=> CO2 + crotonyl-CoA; enzyme: glutaryl-CoA dehydrogenase (gcdH)

Pathway: crotonate fermentation (to acetate and cyclohexane carboxylate) (PWY-7401)